Zou2007_MAPK_SignalingNetworks (BioModels MODEL7519354389)

Publication: PMID 17977559

This a model from the article:
Modeling specificity in the yeast MAPK signaling networks
Zou X, Peng T, Pan Z J. Theor. Biol. (2008);250(1):139-55 17977559 ,
Abstract:
Cells sense several kinds of stimuli and trigger corresponding responses through signaling pathways. As a result, cells must process and integrate multiple signals in parallel to maintain specificity and avoid erroneous cross-talk. In this study, we focus our theoretical effort on understanding specificity of a model network system in yeast, Saccharomyces cerevisiae, which contains three mitogen-activated protein kinase (MAPK) signal transduction cascades that share multiple signaling components. The cellular response to the pheromone, the filamentous growth and osmotic pressure stimuli in yeast is described and an integrative mathematical model for the three MAPK cascades is developed using available literature and experimental data. The theoretical framework for analyzing the specificity of signaling networks [Bardwell, L., Zou, X.F., Nie, Q., Komarova, N.L., 2007. Mathematical models of specificity in cell signaling. Biophys. J. 92, 3425-3441] is extended to include multiple interacting pathways with shared components. Simulations are also performed with any one stimulus, with any two simultaneous stimuli, and with the simultaneous application of the three stimuli. The interactions between the three pathways are systematically investigated. Moreover, the specificity and fidelity of this model system are calculated using our newly developed concept under different stimuli or with specific mutants. Our simulated and calculated results demonstrate that the yeast MAPK signaling network can achieve specificity and fidelity by filtering out spurious cross-talk between the relevant pathways through different mechanisms, such as scaffolding, cross-inhibiting, and feedback control. Proof that Pbs2 and Hog1 are essential for the maintenance of signaling specificity is presented. Our studies provide novel insights into integration of relevant signaling pathways in a biological system and the mechanisms conferring specificity in cellular signaling networks.


Species
- x: initial 0
- c1: initial 42.3
- c2: initial 13.2
- c3: initial 5.6
- c10: initial 0
- c11: initial 0
- c16: initial 0
- c19: initial 42.9
- c20: initial 4
- c5: initial 0
- c6: initial 217
- c7: initial 0
- c12: initial 54.4
- c13: initial 0
- c8: initial 0
- c15: initial 0
- c24: initial 0
- c17: initial 57.4
- c49: initial 8
- c21: initial 79
- c25: initial 35.9
- c26: initial 0.07
- c28: initial 0
- c29: initial 13.7
- c30: initial 0.25
- c31: initial 0
- c32: initial 0
- c33: initial 0.1
- c34: initial 270
- c35: initial 1.06
- c36: initial 0.2
- c37: initial 0.0017
- c38: initial 1.27
- c39: initial 6.3e-08
- c40: initial 100000
- c42: initial 2.25
- c43: initial 120
- c45: initial 37.12
- c47: initial 5.3
- c23: initial 0.3
- c14: initial 0
- c18: initial 0
- c27: initial 0
- c4: initial 53
- c41: initial 13.75
- c44: initial 36
- c9: initial 0
- c46: initial 1.88
- c22: initial 0
- c48: initial 1.4

Reactions
1. R1: c2 + c1 => c3
   rate = k1 * c1 * c2 - k2 * c3
2. R2: c10 => 0.1 c11 + c4 + c1
   rate = k9 * c10
3. R3: c2 => c16
   rate = k15 * c2 * beta
4. R4: c16 => c2
   rate = k16 * c16
5. R5: c19 + c2 => c20
   modifier: c18 (raises the rate)
   rate = k21 * c2 * c18 * c19 - k22 * c20
6. R6: c4 + c3 => c5
   rate = k3 * c3 * c4 * alpha
7. R7: c6 + c5 => c7
   rate = k4 * c5 * c6
8. R8: c12 + c5 => c13
   rate = k11 * c5 * c12
9. R9: c10 + c6 => c8
   rate = k7 * c6 * c10
10. R10: c9 => c6
   rate = k8 * c9
11. R11: c7 => c8
   rate = k5 * c7
12. R12: c8 => c10 + c9
   rate = k6 * c8
13. R13: c14 => c15 + c10
   rate = k13 * c14
14. R14: c12 + c10 => c14
   rate = k14 * c10 * c12
15. R15: c11 => x
   rate = k10 * c11
16. R16: c24 => c19 + 0.01 c11
   rate = k27 * c24
17. R17: c12 => c15
   modifiers: c16 (raises the rate), c11 (raises the rate)
   rate = k17 * c12 * c16 + k64 * c11 * c12
18. R18: c13 => c14
   rate = k12 * c13
19. R19: c15 => x
   modifier: c9 (raises the rate)
   rate = k18 * c15 + k65 * c9 * c15
20. R20: c17 => c18
   modifier: c23 (lowers the rate)
   rate = k19 * c17 - h1 * c23 * c17
21. R21: c18 => c17
   rate = k20 * c18 * (Pi_t / Pi_t_0)^3
22. R22: c19 => c49
   modifier: c47
   rate = k60 * c47 * c19 - k61 * c49
23. R23: c21 + c20 => c22
   rate = k23 * c20 * c21
24. R24: c22 => c24 + c23
   rate = k24 * c22
25. R25: c21 + c24 => c22
   rate = k25 * c21 * c24
26. R26: c23 => c21
   rate = k26 * c23
27. R27: c21 => c23
   modifier: c49
   rate = k62 * c21 * c49 - k63 * c23
28. R28: c25 => c26
   modifier: c12 (lowers the rate)
   rate = k28 * c25 - k29 * c12 * c26
29. R29: c26 => c27
   modifiers: c9 (raises the rate), c15 (raises the rate)
   rate = k30 * c9 * c26 + k66 * c15 * c26 - k31 * c27
30. R30: x => c28
   modifier: c27 (raises the rate)
   rate = k32 * c27
31. R31: c28 => x
   rate = k33 * c28
32. R32: c29 => c30
   modifier: c12 (lowers the rate)
   rate = k34 * c29 - k35 * c12 * c30
33. R33: c30 => c31
   modifier: c15 (raises the rate)
   rate = k36 * c15 * c30 - k37 * c31
34. R34: c30 => x
   modifier: c9 (raises the rate)
   rate = k38 * c9 * c30
35. R35: x => c32
   modifier: c31 (raises the rate)
   rate = k39 * c31
36. R36: c32 => x
   rate = k40 * c32
37. R37: (nothing) => c33
   modifier: c23 (raises the rate)
   rate = k41 * c23 + k_base
38. R38: c33 => x
   rate = k42 * c33
39. R39: (nothing) => c34
   modifier: c23 (raises the rate)
   rate = k46 * c23 + k_base
40. R40: c34 => (nothing)
   rate = k47 * c34
41. R41: (nothing) => c35
   modifier: c33 (raises the rate)
   rate = k42 * c33 / ((V_total - h4 * vb) / (h4 * vb))
42. R42: c35 => x
   rate = k43 * c35
43. R43: (nothing) => c36
   modifier: c34 (raises the rate)
   rate = k47 * c34 / ((V_total - h4 * vb) / (h4 * vb))
44. R44: c36 => (nothing)
   rate = k48 * c36
45. R45: (nothing) => c37
   modifier: c35 (raises the rate)
   rate = k44 * c35
46. R46: c37 => (nothing)
   rate = k45 * c37
47. R47: (nothing) => c38
   modifier: c36 (raises the rate)
   rate = k49 * c36
48. R48: c38 => (nothing)
   rate = k50 * c38
49. R49: (nothing) => c39
   modifier: c37 (raises the rate)
   rate = k51 * c37
50. R50: c39 => c40
   modifier: c38 (raises the rate)
   rate = k52 * c38 * c39
51. R51: c40 => (nothing)
   rate = k53 * c40 * (Pi_t / Pi_t_0)^2
52. R52: c43 + c42 => c44 + c41
   rate = k55 * c42 * c43 - k67 * c41 * c44
53. R53: c41 => c42
   rate = k54 * c41 * (Pi_t / Pi_t_0)^2
54. R54: c45 + c44 => c46 + c43
   rate = k56 * c44 * c45
55. R55: c46 => c45
   rate = k57 * c46
56. R56: c47 => c48
   modifier: c46 (raises the rate)
   rate = k58 * c46 * c47 - k59 * c48

Rules and equations
- Pi_e = Pi_e_f * (1 - exp((-time) / lambda_m) + Pi_e_o * exp((-time) / lambda_m))
- Pi_t = Pi_t_0 * (1 - (V_os_0 - V_os) / (V_os_0 - V_Pi_t0))
- alpha = {1 if time <= 10; otherwise 0}
- beta = {1 if time <= 42; otherwise 0}
- d(Pi_i)/dt = Pi_i * (k52 * c38 * c39 - k53 * c40 * (Pi_t / Pi_t_0)^2) / c40
- d(V_os)/dt = (-G) * Lp * (Pi_t + Pi_e - Pi_i)

Parameters
Pi_i = 0; V_os = 0; Pi_e_f = 2.4e+06; t = 0; lambda_m = 0.3; Pi_e_o = 625000; Pi_t_0 = 875000; V_os_0 = 3.9e-17; V_Pi_t0 = 2.5e-17; G = 7.85e-11; Lp = 1.19e-12; k1 = 0.01
k2 = 1; k9 = 10; k15 = 0.1; k16 = 0.1; k21 = 0.1; k22 = 1; k3 = 1; k4 = 1; k11 = 1; k7 = 1; k8 = 0.1; k5 = 1
k6 = 1; k13 = 1; k14 = 1; k10 = 0.1; k27 = 10; k17 = 0.1; k64 = 0.1; k12 = 1; k18 = 0.1; k65 = 0.01; k19 = 0.01; h1 = 0.001
k20 = 0.1; k60 = 0; k61 = 0; k23 = 1; k24 = 1; k25 = 1; k26 = 1; k62 = 0; k63 = 1; k28 = 1; k29 = 10; k30 = 1
k66 = 0.1; k31 = 1; k32 = 1; k33 = 1; k34 = 1; k35 = 1; k36 = 1; k37 = 1; k38 = 0.01; k39 = 1; k40 = 1; k41 = 10
k_base = 0.01; k42 = 100; k46 = 1; k47 = 1; V_total = 6.5e-17; h4 = 0.375; vb = 2.6e-17; k43 = 0.01; k48 = 0.01; k44 = 10; k45 = 0.0001; k49 = 10
k50 = 0.0001; k51 = 5; k52 = 1; k53 = 0.003; k55 = 1; k67 = 1; k54 = 1; k56 = 1; k57 = 1; k58 = 1; k59 = 1